Curated chemical-gene interactions, Comparative Toxicogenomics Database
Organism: Mus musculus

The compound results in decreased activity of protein:
- Akr1c20 (PMID 16508162)

Interactions in context:
- the compound inhibits the reaction [[Lipopolysaccharides co-treated with IFNG protein] results in increased expression of IL12B protein] (PMID 11907163)
- KEAP1 protein results in decreased glutathionylation of the compound (PMID 19246623)
- KEAP1 protein results in decreased transport of the compound (PMID 19246623)
- NFE2L2 protein affects the abundance of the compound (PMID 19246623)
- NFE2L2 protein results in increased glutathionylation of the compound (PMID 19246623)
- NFE2L2 protein results in increased transport of the compound (PMID 19246623)
- the compound inhibits the reaction [SLC22A7 protein results in increased uptake of Glutarates] (PMID 12065749)

Compound: Sulfobromophthalein (MeSH D013448)
